PIM2: innate immunity interactions
Curated in InnateDB. Organism: Homo sapiens.

IKBKG interacts with PIM2 (physical association). protein array, PMID 20098747
IRF4 interacts with PIM2 (physical association; PIM2 dna). chromatin immunoprecipitation assays, B cell, myeloma cell line, PMID 18568025